Malonyl-CoA biosynthesis in Panax ginseng (Korean ginseng)

Class: Lipid metabolism

Sub-pathway: malonyl-CoA from acetyl-CoA
Step 1 of 1: Acetyl-coenzyme A carboxylase carboxyl transferase subunit beta, chloroplastic, gene accD, UniProt Q68RZ7, EC 2.1.3.15
  N(6)-carboxybiotinyl-L-lysyl-[protein] + acetyl-CoA = N(6)-biotinyl-L-lysyl-[protein] + malonyl-CoA [RHEA:54728]
  Cofactors: Zn(2+)
  Location: Plastid, chloroplast stroma
  Evidence for the pathway: by sequence model
